1-6-Galactofuran (cpd21760) in ModelSEED biochemistry

formula C82H135NO31P2, charge -2, mass 1693.0; SMILES CC(=O)N[C@H]1[C@H](OP(=O)([O-])OP(=O)([O-])OC/C=C(/C)CC/C=C(/C)CC/C=C(/C)CC/C=C(/C)CC/C=C(/C)CC/C=C(/C)CC/C=C(/C)CC/C=C(/C)CC/C=C(\C)CCC=C(C)C)O[C@H](CO)[C@@H](O[C@@H]2O[C@@H](C)[C@H](O[C@@H]3OC([C@@H](CO)O[C@@H]4OC([C@H](O)CO[C@@H]5OC([C@H](O)CO)[C@H](O)[C@H]5O)[C@H](O)[C@H]4O)[C@H](O)[C@H]3O)[C@@H](O)[C@H]2O)[C@@H]1O; InChIKey LPTDBNUBCLDANU-QVJGQXIASA-L

Synonyms: a beta-D-Galf-(1->6)-beta-(D-Galf)n-Rha-GlcNAc-P-P-C50; a galactofuran ending with a galactofuranosyl (1->6) linkage

MetaCyc 1-6-Galactofuran

Consumed in:
- UDP + 1-6-Galactofuran => UDP-D-galacto-1,4-furanose + 1-5-Galactofuran (rxn21376, EC 2.4.1.-)
- UDP-D-galacto-1,4-furanose + 1-6-Galactofuran <=> UDP + H+ + 1-5-Galactofuran (rxn21392, EC 2.4.1.-)